PAXIP1: pathway-derived functional interactions
Reactome functional interaction network. Organism: Homo sapiens.

PAXIP1 acts on [catalysis, same complex, same reaction, shared input] H3-3A, H3C1, H3C15, H4C1, POLR2A, POLR2B, POLR2C, POLR2D, POLR2E, POLR2F, POLR2G, POLR2H, POLR2I, POLR2J, POLR2K, POLR2L.
PAXIP1 acts on [catalysis, same complex, shared input] EP300, NCOA3, RARA, RARG, RXRA.
PAXIP1 acts on [catalysis, shared input] AJUBA, EED, EZH2, HDAC3, NCOR1, RBBP4, RBBP7, SUZ12.
PAXIP1 acts on and is inhibited (-) by [activation, inhibition, same complex, same reaction, shared input] EGR2.
PAXIP1 acts on and is inhibited (-) by [activation, inhibition] HOXB3.
PAXIP1 is acted on by [activation] HOXA1.
PAXIP1 is functionally linked, without direction, to [same complex, same reaction, shared input] ASH2L, DPY30, HOXB1, KDM6A, KMT2C, KMT2D, MEIS1, NCOA6, PAGR1, PBX1, PKNOX1, RBBP5, WDR5.
PAXIP1 is functionally linked, without direction, to [same complex, shared input] ATM, CCNC, CDK8, CREBBP, CTCF, DCLRE1C, H2AX, H3-4, HERC2, JUN, KAT5, MAFB, MDC1, MED1, MED10, MED12, MED13, MED14, MED16, MED17, MED20, MED23, MED24, MED27, MED30, MED31, MED4, MED6, MED7, MRE11, NBN, NCOA1, NCOA2, NCOA4, NSD2, PAX6, PIAS4, PPARG, PPARGC1A, PPARGC1B, RAD50, RARB, RIF1, RNF168, RNF8, TP53BP1, UBE2N, UBE2V2, YY1.
PAXIP1 is functionally linked, without direction, to [same reaction] CNOT6, CNOT9, PIAS2, ZNF335.
PAXIP1 is functionally linked, without direction, to [shared input] ABRAXAS1, BABAM1, BABAM2, BARD1, BRCA1, BRCC3, PCGF2, UIMC1, XRCC5, XRCC6.